An enzyme

Reaction:
N5-ethyl-L-glutamine + H2O = L-glutamate + ethylamine

Reactions in KEGG:
N5-Ethyl-L-glutamine + H2O <=> L-Glutamate + Ethylamine (R02930)

Substrates:
N5-ethyl-L-glutamine; H2O

Products:
L-glutamate; ethylamine

Name of this enzyme: theanine hydrolase
EC 3.5.1.65
Class: Hydrolases > Acting on carbon-nitrogen bonds, other than peptide bonds > In linear amides
Systematic name: N5-ethyl-L-glutamine amidohydrolase
Also called: L-theanine amidohydrolase; 5-N-ethyl-L-glutamine amidohydrolase

Comment:
Also acts on other N-alkyl-L-glutamines.

History:
EC 3.5.1.65 created 1989

References:
Tsushida T and Takeo T. An enzyme hydrolyzing L-theanine in tea leaves. Agric Biol Chem 49:2913-2917 (1985)
